lipopolysaccharide heptosyltransferase III
Rhea reaction RHEA:74099

Enzyme classification: EC 2.4.99.25, lipopolysaccharide heptosyltransferase III
Equation: L-alpha-D-Hep-(1->3)-4-O-phospho-L-alpha-D-Hep-(1->5)-[alpha-Kdo-(2->4)]-alpha-Kdo-(2->6)-lipid A (E. coli) + ADP-L-glycero-beta-D-manno-heptose = L-alpha-D-Hep-(1->7)-L-alpha-D-Hep-(1->3)-4-O-phospho-L-alpha-D-Hep-(1->5)-[alpha-Kdo-(2->4)]-alpha-Kdo-(2->6)-lipid A (E. coli) + ADP + H(+)
Left side:
- L-alpha-D-Hep-(1->3)-4-O-phospho-L-alpha-D-Hep-(1->5)-[alpha-Kdo-(2->4)]-alpha-Kdo-(2->6)-lipid A (E. coli) [L-α-D-Hep-(1→3)-4-O-phospho-L-α-D-Hep-(1→5)-[α-Kdo-(2→4)]-α-Kdo-(2→6)-lipid A(8−)]: CHEBI:193075; formula C124H219N2O54P3, charge -8; SMILES CCCCCCCCCCCCCC(=O)O[C@H](CCCCCCCCCCC)CC(=O)O[C@@H]1[C@@H](NC(=O)C[C@@H](CCCCCCCCCCC)OC(=O)CCCCCCCCCCC)[C@H](OC[C@H]2O[C@H](OP(=O)([O-])[O-])[C@H](NC(=O)C[C@H](O)CCCCCCCCCCC)[C@@H](OC(=O)C[C@H](O)CCCCCCCCCCC)[C@@H]2O)O[C@H](CO[C@]2(C(=O)[O-])C[C@@H](O[C@]3(C(=O)[O-])C[C@@H](O)[C@@H](O)[C@@H]([C@H](O)CO)O3)[C@@H](O[C@H]3O[C@H]([C@@H](O)CO)[C@@H](OP(=O)([O-])[O-])[C@H](O[C@H]4O[C@H]([C@@H](O)CO)[C@@H](O)[C@H](O)[C@@H]4O)[C@@H]3O)[C@@H]([C@H](O)CO)O2)[C@H]1OP(=O)([O-])[O-]
- ADP-L-glycero-beta-D-manno-heptose [ADP-L-glycero-β-D-manno-heptose(2−)]: CHEBI:61506; formula C17H25N5O16P2, charge -2; SMILES Nc1ncnc2c1ncn2[C@@H]1O[C@H](COP(=O)([O-])OP(=O)([O-])O[C@@H]2O[C@H]([C@@H](O)CO)[C@@H](O)[C@H](O)[C@@H]2O)[C@@H](O)[C@H]1O
Right side:
- L-alpha-D-Hep-(1->7)-L-alpha-D-Hep-(1->3)-4-O-phospho-L-alpha-D-Hep-(1->5)-[alpha-Kdo-(2->4)]-alpha-Kdo-(2->6)-lipid A (E. coli) [L-α-D-Hep-(1→7)-L-α-D-Hep-(1→3)-4-O-phospho-L-α-D-Hep-(1→5)-[α-Kdo-(2→4)]-α-Kdo-(2→6)-lipid A(8−)]: CHEBI:193076; formula C131H231N2O60P3, charge -8; SMILES CCCCCCCCCCCCCC(=O)O[C@H](CCCCCCCCCCC)CC(=O)O[C@@H]1[C@@H](NC(=O)C[C@@H](CCCCCCCCCCC)OC(=O)CCCCCCCCCCC)[C@H](OC[C@H]2O[C@H](OP(=O)([O-])[O-])[C@H](NC(=O)C[C@H](O)CCCCCCCCCCC)[C@@H](OC(=O)C[C@H](O)CCCCCCCCCCC)[C@@H]2O)O[C@H](CO[C@]2(C(=O)[O-])C[C@@H](O[C@]3(C(=O)[O-])C[C@@H](O)[C@@H](O)[C@@H]([C@H](O)CO)O3)[C@@H](O[C@H]3O[C@H]([C@@H](O)CO[C@H]4O[C@H]([C@@H](O)CO)[C@@H](O)[C@H](O)[C@@H]4O)[C@@H](OP(=O)([O-])[O-])[C@H](O[C@H]4O[C@H]([C@@H](O)CO)[C@@H](O)[C@H](O)[C@@H]4O)[C@@H]3O)[C@@H]([C@H](O)CO)O2)[C@H]1OP(=O)([O-])[O-]
- ADP [ADP(3−)]: CHEBI:456216; formula C10H12N5O10P2, charge -3; SMILES Nc1ncnc2c1ncn2[C@@H]1O[C@H](COP(=O)([O-])OP(=O)([O-])[O-])[C@@H](O)[C@H]1O
- H(+) [hydron]: CHEBI:15378; formula H, charge 1; SMILES [H+]
Reaction SMILES (left to right): [H][C@]1([C@H](O)CO)O[C@@](O[C@@H]2C[C@](OC[C@H]3O[C@@H](OC[C@H]4O[C@H](OP(=O)([O-])[O-])[C@H](NC(=O)C[C@H](O)CCCCCCCCCCC)[C@@H](OC(=O)C[C@H](O)CCCCCCCCCCC)[C@@H]4O)[C@H](NC(=O)C[C@@H](CCCCCCCCCCC)OC(=O)CCCCCCCCCCC)[C@@H](OC(=O)C[C@@H](CCCCCCCCCCC)OC(=O)CCCCCCCCCCCCC)[C@@H]3OP(=O)([O-])[O-])(C(=O)[O-])O[C@]([H])([C@H](O)CO)[C@@H]2O[C@H]2O[C@]([H])([C@@H](O)CO)[C@@H](OP(=O)([O-])[O-])[C@H](O[C@H]3O[C@]([H])([C@@H](O)CO)[C@@H](O)[C@H](O)[C@@H]3O)[C@@H]2O)(C(=O)[O-])C[C@@H](O)[C@H]1O.[H][C@]1([C@@H](O)CO)O[C@@H](OP(=O)([O-])OP(=O)([O-])OC[C@H]2O[C@@H](N3C=NC4=C(N)N=CN=C43)[C@H](O)[C@@H]2O)[C@@H](O)[C@@H](O)[C@@H]1O>>[H][C@]1([C@H](O)CO)O[C@@](O[C@@H]2C[C@](OC[C@H]3O[C@@H](OC[C@H]4O[C@H](OP(=O)([O-])[O-])[C@H](NC(=O)C[C@H](O)CCCCCCCCCCC)[C@@H](OC(=O)C[C@H](O)CCCCCCCCCCC)[C@@H]4O)[C@H](NC(=O)C[C@@H](CCCCCCCCCCC)OC(=O)CCCCCCCCCCC)[C@@H](OC(=O)C[C@@H](CCCCCCCCCCC)OC(=O)CCCCCCCCCCCCC)[C@@H]3OP(=O)([O-])[O-])(C(=O)[O-])O[C@]([H])([C@H](O)CO)[C@@H]2O[C@H]2O[C@]([H])([C@@H](O)CO[C@H]3O[C@]([H])([C@@H](O)CO)[C@@H](O)[C@H](O)[C@@H]3O)[C@@H](OP(=O)([O-])[O-])[C@H](O[C@H]3O[C@]([H])([C@@H](O)CO)[C@@H](O)[C@H](O)[C@@H]3O)[C@@H]2O)(C(=O)[O-])C[C@@H](O)[C@H]1O.NC1=NC=NC2=C1N=CN2[C@@H]1O[C@H](COP(=O)([O-])OP(=O)([O-])[O-])[C@@H](O)[C@H]1O.[H+]
Status: approved, chemically balanced.
Cross-references: EcoCyc RXN-22462; MetaCyc RXN-22462
Specific form of: an L-alpha-D-Hep-(1->3)-4-O-phospho-L-alpha-D-Hep-(1->5)-[alpha-Kdo-(2->4)]-alpha-Kdo-(2->6)-lipid A + ADP-L-glycero-beta-D-manno-heptose = an L-alpha-D-Hep-(1->7)-L-alpha-D-Hep-(1->3)-4-O-phospho-L-alpha-D-Hep-(1->5)-[alpha-Kdo-(2->4)]-alpha-Kdo-(2->6)-lipid A + ADP + H(+) (RHEA:74095)

Enzymes curated in Swiss-Prot (2 proteins, 2 organisms):
- Escherichia coli: waaQ, Lipopolysaccharide heptosyltransferase 3 (Q9R9D5; experimental; PMID:9756860)
- Escherichia coli (strain K12): waaQ, Lipopolysaccharide heptosyltransferase 3 (P25742; experimental; PMID:25957775)

Literature: PMID:25957775
